# AnsR regulon

Organism: Rhodococcus erythropolis PR4
Source: RegPrecise 3
Regulator type: Transcription factor
Size: 4 genes in 2 operons
Method: comparative genomics reconstruction; positions are relative to the first gene's start codon

Regulated operons:
- aspA-ansP-ansA. Sites: AGCTGTCTGACAGGT at -235 (score 5.9); ACCTGTCAGACAGCC at -127 (score 5.7). Genes: aspA (RER_56380): Aspartate ammonia-lyase (EC 4.3.1.1); ansP (RER_56390): L-asparagine permease; ansA (RER_56400): L-asparaginase (EC 3.5.1.1).
- ansR. Sites: GGCTGTCTGACAGGT at -104 (score 5.7); ACCTGTCAGACAGCT at 4 (score 5.9). Genes: ansR (RER_56370): L-asparagine operon repressor, GntR family.

Biological process: Aspartate utilization; Asparagine degradation
Regulator family: GntR/Others
Regulator locus tag: RER_56370
Regulog: AnsR - Nocardiaceae
